MNXR117226: reaction in the MetaNetX namespace

Reaction: a reduced two electron carrier + a [DsrC protein] with an intramolecular disulfide bond = a [DsrC protein]-dithiol + Acceptor
Not balanced or not checked.

The same reaction in each source database:
- MetaCyc RXN-11924: a [DsrC protein] with an intramolecular disulfide bond + a reduced two electron carrier = a [DsrC protein]-dithiol + an oxidized electron carrier
